Mep1a (MGI:MGI:96963)
GO-CAM causal activity model. Organism: Mus musculus.

Other statements:
- Mep1a (located in membrane (part of brush border epithelial cell; part of metanephros)) [PMID 8407940]